Minocycline
Oryctolagus cuniculus, Comparative Toxicogenomics Database, MeSH D008911

Minocycline results in decreased secretion of protein:
- MMP9 (PMID 20298932)
